Automatic matches of the figure's words to Homo sapiens gene names (unchecked): THRB, TYRP1, THRA, AR, TYR

Caption: Blueprint of amino acid biosynthesis and nutritional upgrading in the A. pisum/Buchnera APS symbiosis. Essential amino acids are shown in purple, while non-essential amino acids are in green. A. pisum enzymes are shown with red arrows, while Buchnera enzymes are shown with blue arrows. Green boxes around metabolites indicate a phloem sap source and purple boxes highlight the importance of glutamine (Gln), which is a dominant amino acid in hemolymph [] actively taken up by bacteriocytes and converted to glutamate (Glu, orange boxes). Glutamate then actively crosses the symbiosomal membrane [, ] where it serves as an amino donor and metabolic precursor for the synthesis of nonessential amino acids. a Asparagine (Asn), the dominant amino acid in the phloem sap diet of the pea aphid [], aspartate (Asp), glutamate (Glu) and glutamine (Gln) are the four amino acids of central importance to the aphid/Buchnera symbiosis; at least one of these four is required as the primary source of all protein amino acids for the holosymbiont []. b–d Both A. pisum and Buchnera APS retain glycolysis and the pentose phosphate pathway and thus the ability to synthesize 3-phosphoglycerate, phosphoenolpyruvate, pyruvate, and eyrthrose-4-phosphate. e Aspartate (Asp) is transported across the Buchnera APS membrane where it serves as the metabolic precursor of the essential amino acids isoleucine (Ile), lysine (Lys), and threonine (Thr). Synthesis of the branched-chain essential amino acids valine (Val), leucine (Leu), and isoleucine (Ile) requires within-pathway metabolic collaboration between symbiotic partners (c, e) []. f In addition to the ability of Buchnera APS to synthesize glycine (Gly) from serine (b), two pathways for the biosynthesis of glycine are retained by A. pisum. g Both A. pisum and Buchnera APS retain the ability to synthesize glutamate from glutamine. Glutamate serves as the metabolic precursor of proline and arginine. Arginine (Arg), the tenth essential amino acid is synthesized by Buchnera APS where A. pisum has uniquely lost the metabolic capability to synthesize this amino acid [, ]. *The annotation of ACYPI000665 from KEGG (http://www.genome.jp/kegg/). h The non-essential amino acid cysteine (Cys) is synthesized by Buchnera APS from phloem sap provisioned sulfate and A. pisum synthesized serine (b). Buchnera APS has lost the capacity to synthesize the essential amino acid methionine (Met), yet strong physiological evidence exists that demonstrates that the holosymbiont possesses the capacity for methionine biosynthesis []. The pathway for methionine biosynthesis presented here is that of [, ]. The non-essential amino acid alanine (Ala) can be synthesized by both Buchnera APS and A. pisum (from Cys shown here and from pyruvate, c). i Both A. pisum and Buchnera APS retain the pentose phosphate pathway and the ability to synthesize phosphoribosyl pyrophosphate (PRPP) from ribose-5-phosphate using ribose-phosphate diphosphokinase (E.C. 2.7.6.1, A. pisum: ACYPI006288, Buchnera APS: PrsA, KEGG (http://www.genome.jp/kegg/). With the exception of the cases indicated, pathways presented were constructed using the AcypiCyc Acyrthosiphon pisum (genome paper version) and Buchnera aphidicola APS (Acyrthosiphon pisum) databases (http://acypicyc.cycadsys.org)
Paper: Genomic revelations of a mutualism: the pea aphid and its obligate bacterial symbiont. Shuji Shigenobu, et al. Cell Mol Life Sci. 2011 Apr;68(8):1297-1309. PMC3064905, F3a
Pathway figure: Genomic revelations of a mutualism: the pea aphid and its obligate bacterial symbiont
